Reaction: Estradiol-17beta + Sex steroid-binding protein <-> SBP-Estradiol-17beta complex (SABIO-RK)

Oncorhynchus mykiss: enzyme. Source: Interaction of estrogen mimics, singly and in combination, with plasma sex steroid-binding proteins in rainbow trout (Oncorhynchus mykiss) (PMID 11792437).
  - Sex steroid-binding protein + Estradiol-17beta => SBP-Estradiol-17beta complex; tissue plasma
  - Sex steroid-binding protein + Estradiol-17beta => SBP-Estradiol-17beta complex; tissue plasma; inhibited by Estradiol-17beta; rate law Inhibition; pH 7.4, 4 °C; Ki(Estradiol-17beta) 2.8e-09 ± 0.7 M, IC50(Estradiol-17beta) 5.4e-09 ± 1 M, concentration(Estradiol-17beta) 2.5e-09 M
  - Estradiol-17beta + Sex steroid-binding protein => SBP-Estradiol-17beta complex; tissue plasma; inhibited by 17beta-Estradiol 17-(beta-D-glucuronide); rate law Inhibition; pH 7.4, 4 °C; Ki(17beta-Estradiol 17-(beta-D-glucuronide)) 0.00017 ± 0.2 M, concentration(Estradiol-17beta) 2.5e-09 M, IC50(17beta-Estradiol 17-(beta-D-glucuronide)) 0.00032 ± 0.4 M
  - Sex steroid-binding protein + Estradiol-17beta => SBP-Estradiol-17beta complex; tissue plasma; inhibited by Testosterone; rate law Inhibition; pH 7.4, 4 °C; concentration(Estradiol-17beta) 2.5e-09 M, IC50(Testosterone) 5.9e-09 ± 2.7 M, Ki(Testosterone) 3.2e-09 ± 0.5 M
  - Estradiol-17beta + Sex steroid-binding protein => SBP-Estradiol-17beta complex; tissue plasma; inhibited by 11-Keto-testosterone; rate law Inhibition; pH 7.4, 4 °C; concentration(Estradiol-17beta) 2.5e-09 M, IC50(11-Keto-testosterone) 3.5e-08 ± 0.8 M, Ki(11-Keto-testosterone) 1.9e-08 ± 0.6 M
  - Estradiol-17beta + Sex steroid-binding protein => SBP-Estradiol-17beta complex; tissue plasma; inhibited by Progesterone; rate law Inhibition; pH 7.4, 4 °C; concentration(Estradiol-17beta) 2.5e-09 M, Ki(Progesterone) 1.2e-06 ± 0.5 M, IC50(Progesterone) 2.5e-06 ± 0.8 M
  - Sex steroid-binding protein + Estradiol-17beta => SBP-Estradiol-17beta complex; tissue plasma; inhibited by Cortisol; rate law Inhibition; pH 7.4, 4 °C; concentration(Estradiol-17beta) 2.5e-09 M, Ki(Cortisol) 3.4e+04 ± 2 M, IC50(Cortisol) 6.2e+04 ± 3.5 M
  - Estradiol-17beta + Sex steroid-binding protein => SBP-Estradiol-17beta complex; tissue plasma; inhibited by Ethynyl estradiol; rate law Inhibition; pH 7.4, 4 °C; concentration(Estradiol-17beta) 2.5e-09 M, Ki(Ethynyl estradiol) 3.6e-07 ± 0.7 M, IC50(Ethynyl estradiol) 7.4e-07 ± 1.9 M
  - Sex steroid-binding protein + Estradiol-17beta => SBP-Estradiol-17beta complex; tissue plasma; inhibited by Diethylstilbestrol; rate law Inhibition; pH 7.4, 4 °C; IC50(Diethylstilbestrol) 4.1e-05 ± 1.5 M, concentration(Estradiol-17beta) 2.5e-09 M, Ki(Diethylstilbestrol) 2e-05 ± 0.9 M
  - Sex steroid-binding protein + Estradiol-17beta => SBP-Estradiol-17beta complex; tissue plasma; inhibited by 4-Hydroxytamoxifen; rate law Inhibition; pH 7.4, 4 °C; Ki(4-Hydroxytamoxifen) 0.00033 ± 0.8 M, concentration(Estradiol-17beta) 2.5e-09 M, IC50(4-Hydroxytamoxifen) 0.00064 ± 1.9 M
  - Estradiol-17beta + Sex steroid-binding protein => SBP-Estradiol-17beta complex; tissue plasma; inhibited by Genistein; rate law Inhibition; pH 7.4, 4 °C; IC50(Genistein) 2.8e-05 ± 0.7 M, concentration(Estradiol-17beta) 2.5e-09 M, Ki(Genistein) 1.5e-05 ± 0.2 M
  - Sex steroid-binding protein + Estradiol-17beta => SBP-Estradiol-17beta complex; tissue plasma; inhibited by Zearalenone; rate law Inhibition; pH 7.4, 4 °C; Ki(Zearalenone) 1.6e-05 ± 0.4 M, IC50(Zearalenone) 3.2e-05 ± 0.9 M, concentration(Estradiol-17beta) 2.5e-09 M
  - Sex steroid-binding protein + Estradiol-17beta => SBP-Estradiol-17beta complex; tissue plasma; inhibited by 1,1,1-Trichloro-2-(o-chlorophenyl)-2-(p-chlorophenyl)ethane; rate law Inhibition; pH 7.4, 4 °C; concentration(Estradiol-17beta) 2.5e-09 M, IC50(1,1,1-Trichloro-2-(o-chlorophenyl)-2-(p-chlorophenyl)ethane) 0.00095 ± 1.8 M, Ki(1,1,1-Trichloro-2-(o-chlorophenyl)-2-(p-chlorophenyl)ethane) 0.00049 ± 0.5 M
  - Sex steroid-binding protein + Estradiol-17beta => SBP-Estradiol-17beta complex; tissue plasma; inhibited by 4-tert-Octylphenol; rate law Inhibition; pH 7.4, 4 °C; Ki(4-tert-Octylphenol) 5.4e-05 ± 0.5 M, IC50(4-tert-Octylphenol) 0.00019 ± 1.1 M, concentration(Estradiol-17beta) 2.5e-09 M
  - Estradiol-17beta + Sex steroid-binding protein => SBP-Estradiol-17beta complex; tissue plasma; inhibited by Bisphenol A; rate law Inhibition; pH 7.4, 4 °C; Ki(Bisphenol A) 0.00015 ± 0.2 M, concentration(Estradiol-17beta) 2.5e-09 M, IC50(Bisphenol A) 0.00031 ± 0.7 M
  - Estradiol-17beta + Sex steroid-binding protein => SBP-Estradiol-17beta complex; tissue plasma; inhibited by Butylbenzyl phthalate; rate law Inhibition; pH 7.4, 4 °C; IC50(Butylbenzyl phthalate) 0.0036 ± 1.2 M, concentration(Estradiol-17beta) 2.5e-09 M, Ki(Butylbenzyl phthalate) 0.0018 ± 0.6 M
  - Estradiol-17beta + Sex steroid-binding protein => SBP-Estradiol-17beta complex; tissue plasma; inhibited by 4-Hydroxytamoxifen
  - Estradiol-17beta + Sex steroid-binding protein => SBP-Estradiol-17beta complex; tissue plasma; inhibited by Diethylstilbestrol
  - Estradiol-17beta + Sex steroid-binding protein => SBP-Estradiol-17beta complex; tissue plasma; inhibited by Zearalenone
  - Sex steroid-binding protein + Estradiol-17beta => SBP-Estradiol-17beta complex; tissue plasma; inhibited by Genistein
  - Estradiol-17beta + Sex steroid-binding protein => SBP-Estradiol-17beta complex; tissue plasma; inhibited by Ethynyl estradiol
  - Estradiol-17beta + Sex steroid-binding protein => SBP-Estradiol-17beta complex; tissue plasma; inhibited by Butylbenzyl phthalate
  - Estradiol-17beta + Sex steroid-binding protein => SBP-Estradiol-17beta complex; tissue plasma; inhibited by Dieldrin
  - Estradiol-17beta + Sex steroid-binding protein => SBP-Estradiol-17beta complex; tissue plasma; inhibited by 1,1,1-Trichloro-2-(o-chlorophenyl)-2-(p-chlorophenyl)ethane
  - Estradiol-17beta + Sex steroid-binding protein => SBP-Estradiol-17beta complex; tissue plasma; inhibited by 4-tert-Octylphenol
  - Estradiol-17beta + Sex steroid-binding protein => SBP-Estradiol-17beta complex; tissue plasma; inhibited by Bisphenol A
  - Estradiol-17beta + Sex steroid-binding protein => SBP-Estradiol-17beta complex; tissue plasma